CEACAM8: pathway-derived functional interactions
Reactome functional interaction network. Organism: Homo sapiens.

CEACAM8 acts on [activation] FN1, ITGA5, ITGB1.